Regulator: 1-phosphatidyl-1D-myo-inositol 3,5-bisphosphate(5-)
Type: small molecule
Organism: Homo sapiens
Identifier: CHEBI:57923

Targets:
- 1-phosphatidyl-1D-myo-inositol 3,5-bisphosphate(5-) (small molecule) up-regulates the quantity of 1-phosphatidyl-1D-myo-inositol 5-phosphate(3-) (small molecule) as its precursor. PMID 18429927